TMA20 (SGD:S000002957)
GO-CAM causal activity model. Organism: Saccharomyces cerevisiae S288C.

Annotated activities:
- TMA20 has RNA binding [PMID 10093218]
- TMA20 acts in ribosome biogenesis [PMID 16702403]
Other statements:
- TMA20 (located in cytoplasm) [PMID 14562095]
- TMA20 (located in cytosol) [PMID 23613772]